Pyruvate dehydrogenase complex

Organism: Homo sapiens
Cofactors: Thiamine pyrophosphate, Lipoamide, 24 FAD

Reactions catalysed:
Pyruvic acid + Coenzyme A + NAD => Acetyl-CoA + Carbon dioxide + NADH
Acetyl-CoA =>  [PTS enzyme I]-Nπ-phospho-L-histidine

Subunits:
Pyruvate dehydrogenase E1 component subunit alpha, somatic form, mitochondrial (PDHA1, UniProt P08559), 60 copies, EC 1.2.4.1. The pyruvate dehydrogenase complex catalyzes the overall conversion of pyruvate to acetyl-CoA and CO(2), and thereby links the glycolytic pathway to the tricarboxylic cycle.
Pyruvate dehydrogenase E1 component subunit beta, mitochondrial (PDHB, UniProt P11177), 60 copies, EC 1.2.4.1. The pyruvate dehydrogenase complex catalyzes the overall conversion of pyruvate to acetyl-CoA and CO(2), and thereby links the glycolytic pathway to the tricarboxylic cycle.
Dihydrolipoyllysine-residue acetyltransferase component of pyruvate dehydrogenase complex, mitochondrial (DLAT, UniProt P10515), 60 copies, EC 2.3.1.12. The pyruvate dehydrogenase complex catalyzes the overall conversion of pyruvate to acetyl-CoA and CO(2), and thereby links the glycolytic pathway to the tricarboxylic cycle.
Dihydrolipoyl dehydrogenase, mitochondrial (DLD, UniProt P09622), 24 copies, EC 1.8.1.4. Lipoamide dehydrogenase is a component of the glycine cleavage system as well as of the alpha-ketoacid dehydrogenase complexes. Involved in the hyperactivation of spermatazoa during capacitation and in the spermatazoal acrosome reaction.